Automatic matches of the figure's words to Homo sapiens gene names (unchecked): EGFR, ERBB2, EGF, SRC

Caption: Model of mutant epidermal growth factor receptor endocytic trafficking. Upon ligand binding, activated wtEGFR becomes internalized and localized to endosomes. Internalized EGFR has been linked to Erk and Akt activation. Depending on type of ligand bound, ligand concentration, dimerization partner, mutational statuses and/or availability of other regulators, wtEGFR may recycle to cell surface or be sorted to lysosomes. EGFR bound to EGF is mostly targeted for lysosomes, where it becomes degraded. Sorting of ligand-induced wtEGFR to lysosome is mediated by E3 ubiquitin ligase Cbl which remains attached to receptor throughout endocytosis. Mutant EGFR, however, escapes ligand-induced downregulation through decreased interaction with Cbl, enhanced dimerization with ErbB2, which prefers recycling pathway, and/or constitutive interaction with Src, which antagonizes Cbl. EGFR: Epidermal growth factor receptor.
Paper: Nexus of signaling and endocytosis in oncogenesis driven by non-small cell lung cancer-associated epidermal growth factor receptor mutants. Byung Min Chung, et al. World J Clin Oncol. 2014 Dec 10;5(5):806-823. PMC4259944, Figure 1
Pathway figure: Mutant epidermal growth factor receptor endocytic trafficking
